Folfox protocol
Homo sapiens, Comparative Toxicogenomics Database, MeSH C410216

Folfox protocol results in decreased expression of protein:
- EGFR (PMID 17918158)

Interactions in context:
- Curcumin promotes the reaction [Folfox protocol results in decreased expression of and results in decreased phosphorylation of and results in decreased activity of AKT1 protein] (PMID 17918158)
- Folfox protocol results in decreased expression of and results in decreased phosphorylation of and results in decreased activity of AKT1 protein (PMID 17918158)
- Curcumin promotes the reaction [Folfox protocol results in decreased expression of EGFR protein] (PMID 17918158)
- Curcumin promotes the reaction [Folfox protocol results in decreased phosphorylation of and results in decreased activity of EGFR protein] (PMID 17918158)
- Folfox protocol results in decreased phosphorylation of and results in decreased activity of EGFR protein (PMID 17918158)
- Curcumin promotes the reaction [Folfox protocol results in decreased expression of and results in decreased phosphorylation of and results in decreased activity of ERBB2 protein] (PMID 17918158)
- Folfox protocol results in decreased expression of and results in decreased phosphorylation of and results in decreased activity of ERBB2 protein (PMID 17918158)
- Curcumin promotes the reaction [Folfox protocol results in decreased expression of and results in decreased phosphorylation of and results in decreased activity of ERBB3 protein] (PMID 17918158)
- Folfox protocol results in decreased expression of and results in decreased phosphorylation of and results in decreased activity of ERBB3 protein (PMID 17918158)
- ERCC2 gene polymorphism results in increased susceptibility to Folfox protocol analog (PMID 18505590)
- Curcumin promotes the reaction [Folfox protocol results in decreased phosphorylation of and results in decreased activity of IGF1R protein] (PMID 17918158)
- Folfox protocol results in decreased phosphorylation of and results in decreased activity of IGF1R protein (PMID 17918158)
- Curcumin promotes the reaction [Folfox protocol results in decreased phosphorylation of and results in decreased activity of PTGS2 protein] (PMID 17918158)
- Folfox protocol results in decreased phosphorylation of and results in decreased activity of PTGS2 protein (PMID 17918158)
- TYMS gene polymorphism results in increased susceptibility to Folfox protocol analog (PMID 18505590)
